Relations of Homo sapiens MAP4K1 in Comparative Toxicogenomics Database, through Pathway Commons
Pathway Commons computed the links between genes from records about chemicals. Many just mean that two genes share a chemical or a treatment in the cited papers.

MAP4K1 has its expression controlled by IGF1R [PMID 23094148]; NOG [PMID 27188386].
MAP4K1 is affected by 17beta-estradiol [PMID 23094148]; 2-palmitoylglycerol [PMID 37199045]; 4-\{[(5,5,8,8-tetramethyl-5,6,7,8-tetrahydronaphthalen-2-yl)carbonyl]amino\}benzoic acid [PMID 16982809]; 5-aza-2'-deoxycytidine [PMID 23300844]; Aflatoxin B2 alpha [PMID 30157460]; BKM120 [PMID 36139627]; CGP 52608 [PMID 28238834]; Rosiglitazone [PMID 16982809]; Sulfates [PMID 25395096]; aflatoxin B1 [PMID 28458013, 30157460]; benzo[a]pyrene [PMID 27901495, 30157460]; carbamazepine [PMID 25979313]; cisplatin [PMID 23300844, 27392435]; crocidolite asbestos [PMID 17331233]; dimethylarsinic acid [PMID 17720352]; dorsomorphin [PMID 27188386]; entinostat [PMID 27188386]; lead(0) [PMID 19921347]; methyl methanesulfonate [PMID 23649840]; methylmercury chloride [PMID 23103053, 28001369]; nickel atom [PMID 25583101]; perfluorononanoic acid [PMID 25812627]; perfluorooctane-1-sulfonic acid [PMID 25812627]; perfluorooctanoic acid [PMID 25812627]; phenylmercury acetate [PMID 26272509, 27188386].
MAP4K1 is affected by quercetin [PMID 15309432]; sotorasib [PMID 36139627]; sunitinib [PMID 31533062]; tamibarotene [PMID 17229644]; thimerosal [PMID 27188386]; trametinib [PMID 36139627]; valproic acid [PMID 25979313, 29154799, 37505509].
MAP4K1 is in a complex with RORA.